RHEA:23836: D-methionine--pyruvate transaminase

Enzyme classification: EC 2.6.1.41, D-methionine--pyruvate transaminase
Equation: D-methionine + pyruvate = 4-methylsulfanyl-2-oxobutanoate + L-alanine
Left side:
- D-methionine [D-methionine zwitterion]: CHEBI:57932; formula C5H11NO2S, charge 0; SMILES CSCC[C@@H]([NH3+])C(=O)[O-]
- pyruvate: CHEBI:15361; formula C3H3O3, charge -1; SMILES CC(=O)C(=O)[O-]
Right side:
- 4-methylsulfanyl-2-oxobutanoate [4-methylthio-2-oxobutanoate]: CHEBI:16723; formula C5H7O3S, charge -1; SMILES CSCCC(=O)C(=O)[O-]
- L-alanine [L-alanine zwitterion]: CHEBI:57972; formula C3H7NO2, charge 0; SMILES C[C@H]([NH3+])C(=O)[O-]
Reaction SMILES (left to right): CSCC[C@@H]([NH3+])C(=O)[O-].CC(=O)C(=O)[O-]>>CSCCC(=O)C(=O)[O-].C[C@H]([NH3+])C(=O)[O-]
Status: approved, chemically balanced.
Gene Ontology function: GO:0047306 D-methionine:pyruvate transaminase activity
Cross-references: MetaCyc 2.6.1.41-RXN; KEGG R03001

Literature: PMID:5357015
